PTPN11 (protein tyrosine phosphatase non-receptor type 11)
Homo sapiens, PhosphoSitePlus regulatory sites

Protein type: EC 3.1.3.48; Motility/polarity/chemotaxis; PHOSPHATASE; Protein phosphatase, tyrosine (non-receptor)
UniProt: Q06124-1

Modified sites with a known effect (8):
- Y62 phosphorylation: KIQNTGDyYDLYGGE | domain SH2 | function: molecular association, regulation; protein conformation; phosphorylation; enzymatic activity, induced | process: carcinogenesis, inhibited; signaling pathway regulation | other binding: Other (disrupted) | note: inhibits binding to SHP099, regulates ERK phosphorylation; inhibits PI3K/AKT pathway and induces activation of the RAS/MAPK signaling | PMID 33727228; 35311954
- T73 phosphorylation: YGGEKFAtLAELVQY | domain SH2 | function: molecular association, regulation; enzymatic activity, inhibited; phosphorylation | protein binding: GAB1 (disrupted); GAB2 (disrupted); PRKD1 (disrupted) | note: enhances phosphorylation of PKD1 | PMID 25802336
- S189 phosphorylation: GGGERFDsLTDLVEH | domain SH2 | function: molecular association, regulation; enzymatic activity, inhibited; phosphorylation | protein binding: GAB1 (disrupted); GAB2 (disrupted); PRKD1 (disrupted) | note: enhances phosphorylation of PKD1 | PMID 25802336
- Y542 phosphorylation: SKRKGHEyTNIKYSL | function: molecular association, regulation; enzymatic activity, induced | process: carcinogenesis, induced; carcinogenesis, inhibited; cell adhesion, induced; transcription, induced; transcription, altered; cell growth, induced; cell motility, altered; apoptosis, inhibited; cell adhesion, altered; cytoskeletal reorganization | protein binding: GRB2 (effect not reported); GRB2 (induced); SHP-2 (induced) | PMID 11684012; 12531430; 16250012; 17483340; 20855525; 32076487; 33033382; 34301842; 34657149; 34692535; 37330581; 8041791
- Y546 phosphorylation: SKRKGHEyTNIKYSL | function: molecular association, regulation; enzymatic activity, induced | protein binding: GAB2 (induced) | PMID 23980151
- Y580 phosphorylation: REDSARVyENVGLMQ | function: molecular association, regulation; phosphorylation; enzymatic activity, induced | process: carcinogenesis, induced; cell growth, induced; apoptosis, inhibited; cell motility, altered | protein binding: GRB2 (induced); SHP-2 (induced); Fyn (induced) | PMID 11684012; 12531430; 20855525; 34657149
- Y584 phosphorylation: REDSARVyENVGLMQ | function: molecular association, regulation; enzymatic activity, induced | protein binding: GAB2 (induced) | PMID 23980151
- K594 sumoylation: VGLMQQQkSFR____ | function: molecular association, regulation; intracellular localization; phosphorylation | process: carcinogenesis, induced; signaling pathway regulation | protein binding: GAB1 (induced) | note: induces ERK phosphorylation, regulates ERK signaling pathway | PMID 25823821
